HERC5 and the ISGylation Pathway: Critical Modulators of the Antiviral Immune Response
HERC5 and the ISGylation Pathway: Critical Modulators of the Antiviral Immune Response. Nicholas A. Mathieu, et al. Viruses. 2021 Jun;13(6):1102. PMC8228270, F2

The ISGylation signaling pathway. ISG15 is sequentially transferred from UBE1L to UBE2L6, then to HERC5 before its attachment to a viral protein. HERC5 is responsible for catalyzing the specific covalent attachment of ISG15 onto viral target proteins through the formation of a stable isopeptide bond between the C-terminus of ISG15 and the ε-amino group on the lysine viral protein target. This figure was created with Biorender™.

Text mining of the figure suggests these Homo sapiens genes: ISG15, HERC5, UBE2L6
